Organism: Caldicellulosiruptor bescii (strain ATCC BAA-1888 / DSM 6725 / KCTC 15123 / Z-1320) (Anaerocellum thermophilum)

Sub-pathway: L-leucine from 3-methyl-2-oxobutanoate
Step 2 of 4: 3-isopropylmalate dehydratase large subunit, gene leuC (Athe_2101), UniProt B9MLV4, EC 4.2.1.33
  (2R,3S)-3-isopropylmalate = (2S)-2-isopropylmalate [RHEA:32287]
  Cofactors: [4Fe-4S] cluster
  Function: Catalyzes the isomerization between 2-isopropylmalate and 3-isopropylmalate, via the formation of 2-isopropylmaleate.
  Evidence for the pathway: by sequence model
Step 2 of 4: 3-isopropylmalate dehydratase small subunit, gene leuD (Athe_2100), UniProt B9MLV3, EC 4.2.1.33
  (2R,3S)-3-isopropylmalate = (2S)-2-isopropylmalate [RHEA:32287]
  Function: Catalyzes the isomerization between 2-isopropylmalate and 3-isopropylmalate, via the formation of 2-isopropylmaleate.
  Evidence for the pathway: by sequence model

Pathway: L-leucine biosynthesis (amino-acid biosynthesis) in Caldicellulosiruptor bescii (strain ATCC BAA-1888 / DSM 6725 / KCTC 15123 / Z-1320) (Anaerocellum thermophilum).
